# ADGRA2+FZD5+LRP5+RECK
Organism: Homo sapiens
Identifier: complex of O75197_O95980_Q13467_Q96PE1

Regulation collected from pathway and interaction resources:
WNT7A (Protein Wnt-7a) acts on ADGRA2+FZD5+LRP5+RECK [ICELLNET; PMID 30026314]
WNT7B (Protein Wnt-7b) acts on ADGRA2+FZD5+LRP5+RECK [ICELLNET; PMID 30026314]

Intercellular roles and location: receptor